Relations of Homo sapiens ZBTB11 in Comparative Toxicogenomics Database, through Pathway Commons

ZBTB11 is affected by 2,3,7,8-tetrachlorodibenzodioxine [PMID 22298810]; 2-palmitoylglycerol [PMID 37199045]; FR900359 [PMID 37730182]; Lactic Acid [PMID 30851411]; Selenium [PMID 19244175]; Silver [PMID 26014281]; Vitamin E [PMID 19244175]; acrylamide [PMID 32763439]; aflatoxin B1 [PMID 27153756]; aristolochic acid A [PMID 33212167]; benzo[a]pyrene [PMID 27901495]; benzo[a]pyrene diol epoxide I [PMID 19150397]; cadmium atom [PMID 35301059]; caffeine [PMID 35688186]; copper(II) sulfate [PMID 19549813]; coumarin [PMID 35688186]; deoxynivalenol [PMID 31863870, 35307453]; dicrotophos [PMID 28302478]; disodium selenite [PMID 18175754]; geraniol [PMID 27683099]; indometacin [PMID 16984733]; paracetamol [PMID 21420995, 33387578]; perfluorooctane-1-sulfonic acid [PMID 27153767]; sunitinib [PMID 31533062]; valproic acid [PMID 23179753, 27188386].